Pathway figure: mTOR signaling pathway and cellular senescence
Paper: New insights into the role of cellular senescence and chronic wounds. Huiqing Yang, et al. Front Endocrinol (Lausanne). 2024;15(NA). PMC11570929, F4
Candidate Homo sapiens genes, from OCR of the figure and alias matching: RHEB, TSC2, PRR5, TSC1, DEPTOR, CCND1, CDK4

Caption: mTOR signaling pathway and cellular senescence. mTOR regulates cell growth and metabolism and is closely linked to cellular senescence. Its inhibition has been shown to extend lifespan, while promoting cellular senescence through the activation of both mTORC1 and mTORC2 pathways
